Level of organisation: Cellular
Organ: murine forestomach
Component: process stomach epithelial hyperplasia (MP:0005493), object epithelial cell (CL:0000066), action increased
Upstream events: Increase, Regenerative cell proliferation (forestomach epithelial cells)
Downstream events: Increase, Papillomas/carcinomas (squamous cells)

Name: Increase, Hyperplasia (forestomach epithelial cells)
Key event 782, AOP-Wiki

Part of:
- Epithelial cytotoxicity leading to forestomach tumors (in mouse and rat) (AOP 115, as key event)